Pathway: coenzyme A biosynthesis
Organism: Aeromonas hydrophila subsp. hydrophila (strain ATCC 7966 / DSM 30187 / BCRC 13018 / CCUG 14551 / JCM 1027 / KCTC 2358 / NCIMB 9240 / NCTC 8049)

Class: Cofactor biosynthesis

Sub-pathway: CoA from (R)-pantothenate
Step 4 of 5: Phosphopantetheine adenylyltransferase, gene coaD (AHA_0166), UniProt A0KEN4, EC 2.7.7.3
  (R)-4'-phosphopantetheine + ATP + H(+) = 3'-dephospho-CoA + diphosphate [RHEA:19801]
  Cofactors: Mg(2+)
  Location: Cytoplasm
  Function: Reversibly transfers an adenylyl group from ATP to 4'-phosphopantetheine, yielding dephospho-CoA (dPCoA) and pyrophosphate.
  Evidence for the pathway: by sequence model
